# 6-phosphofructokinase, muscle type (ATP-dependent 6-phosphofructokinase subunit alpha, PFK1, UniProt P16861)

Organism: Saccharomyces cerevisiae S288C
EC: 2.7.1.11

## Function
Catalyzes the phosphorylation of D-fructose 6-phosphate to fructose 1,6-bisphosphate by ATP, the first committing step of glycolysis.

## Reactions catalysed
Fructose 6-phosphate + Adenosine triphosphate => Fructose 1,6-bisphosphate + Adenosine diphosphate

## Regulation
Citrate inhibits (-) 6-phosphofructokinase, muscle type